Reaction: H+ + NADPH + O2 + Cholesterol <-> H2O + NADP+ + 7alpha-Hydroxycholesterol (SABIO-RK)
Pathways: Metabolic pathways; Primary bile acid biosynthesis
KEGG Reaction: R01463
MetaNetX Reaction: MNXR147324

Homo sapiens: cholesterol 7alpha-monooxygenase (EC 1.14.14.23), CYP7A1 (P22680). Source: Purification of cholesterol 7 alpha-hydroxylase from human and rat liver and production of inhibiting polyclonal antibodies (PMID 2106520).
  - O2 + NADPH + Cholesterol + H+ => NADP+ + 7alpha-Hydroxycholesterol + H2O; tissue liver
Rattus norvegicus: cholesterol 7alpha-monooxygenase (EC 1.14.14.23), Cyp7a1 (P18125). Source: Purification of cholesterol 7 alpha-hydroxylase from human and rat liver and production of inhibiting polyclonal antibodies (PMID 2106520).
  - Cholesterol + H+ + NADPH + O2 => NADP+ + 7alpha-Hydroxycholesterol + H2O; tissue liver; concentration(NADPH) 0.0012 M, specific enz. activity 1.745e-07 mol s^-1 g^-1, concentration(Cholesterol) 0.2 M